Eicosanoyl-CoA
KEGG compound C02041
Also called: Icosanoyl-CoA; Arachidoyl-CoA

Properties:
  Formula: C41H74N7O17P3S
  Exact mass: 1061.4075
  Mol weight: 1062.05

Reactions:
  Stearoyl-CoA + Malonyl-CoA + 2 NADPH + 2 H+ <=> Eicosanoyl-CoA + CO2 + 2 NADP+ + CoA + H2O (R02224)
  Eicosanoyl-CoA + H2O <=> CoA + Icosanoic acid (R08175, EC 3.1.2.2)
  Eicosanoyl-CoA + Ferrocytochrome b5 + Oxygen + 2 H+ <=> (Z)-Icos-5-enoyl-CoA + Ferricytochrome b5 + 2 H2O (R10926, EC 1.14.19.10)
  Eicosanoyl-CoA + 4 Methylmalonyl-CoA + 8 NADPH + 8 H+ + Acyl-carrier protein <=> C32-Mycocerosyl-[acp] + 5 CoA + 4 CO2 + 8 NADP+ + 4 H2O (R11450, EC 2.3.1.111)

Pathways:
  Biosynthesis of unsaturated fatty acids (map01040)
  Fatty acid metabolism (map01212)

Classification:
  Lipids > FA  Fatty acyls > FA07 Fatty esters > FA0705 Fatty acyl CoAs

Cross-references:
  PubChem: 5132
  ChEBI: 15527
  LIPIDMAPS: LMFA07050329
  J-GLOBAL: J2.735.367C
